Text mining of the figure suggests these Homo sapiens genes: IL33, IL1B, ST2, IL1R1, MYD88, STAT3, PTEN, MTOR

Caption: IL-1R8 inhibits IL-1R1, IL-18 and IL-33 signaling by competing with MyD88 and IRAK recruitment at the TIR domain, thus dampening the signaling pathway leading to NF-kB activation. In addition, in T and epithelial cells, IL-1R8 inhibits IL-1-dependent activation of the mTOR pathway and of MAPK, thus controlling cell proliferation and survival. IL-1R8 is also a co-receptor of IL-18Rα for IL-37, necessary for the activation of an anti-inflammatory signaling pathway that involves inhibition of MAPKs, NF-κB and TAK1, the pseudo-starvational effects on the mTOR pathway, and the activation of STAT3, Mer, PTEN and p62. IL-1R8 also inhibits the activation of TLR-dependent signaling pathways leading to MAPK and NF-kB activation.
Paper: Cytokine Decoy and Scavenger Receptors as Key Regulators of Immunity and Inflammation. Raffaella Bonecchi, et al. Cytokine. ;87:37-45. PMC5414836, F3
Pathway figure: Cytokine Decoy and Scavenger Receptors as Key Regulators of Immunity and Inflammation.
